Parapoxviral virion protein targets the retinoblastoma protein to inhibit NFKB signaling
A parapoxviral virion protein targets the retinoblastoma protein to inhibit NF-κB signaling. Ponnuraj Nagendraprabhu, et al. PLoS Pathog. 2017 Dec;13(12):e1006779. PMC5747488, F13

ORFV073 inhibits NF-κB signaling by preventing activation of IKK complex through interaction with NEMO, the regulatory subunit of the IKK complex. ORFV119 interacts with pRb and TRAF2 inhibiting the activity of IKK complex and downstream NF-κB signaling early in infection. Localization of pRb in virions remains to be demonstrated.

Possible Homo sapiens genes, matched automatically to the figure's text: TRADD, TRAF2, TAB1, TAB2, TAB3
